Cardioprotective effects of NO, H2S, and HNO
Interaction of Hydrogen Sulfide with Nitric Oxide in the Cardiovascular System. B. V. Nagpure, et al. Oxid Med Cell Longev. 2016;2016:6904327. PMC4657111, F4

Cardioprotective effects of NO, H2S, and HNO. There are multiple underlying mechanisms for cardioprotective effect of H2S. It has been demonstrated to induce KATP channel opening, abolish inflammation and oxidative stress by inhibiting ROS production, block LTCC and intracellular cAMP signaling pathway, and inhibit Na+/H+ exchanger activity. Furthermore, NO also plays an important role in the cardioprotective effect of H2S. Endogenous NO generated from eNOS in endothelial cells initiates the sGC-cGMP-PKG cascade to increase openings of subcellular (mitochondrial) KATP channels. The resultant inhibition of mitochondrial permeability transition (MPT) is responsible for decreased cytochrome C release and apoptosis in cardiomyocytes. HNO, depending on the concentration, can be either cardioprotective or cardiotoxic. At low concentration, just like NO, HNO also stimulates KATP channels opening in mitochondria.

Candidate Homo sapiens genes, from OCR of the figure and alias matching: PRKCE, PRKCG, PRKCH, SLC9C1, PRKCD, PRKD3, SGCB, PRKCA, PRKCZ, PRKCQ, PRKCI, PRKCB, PRKG1, NOS3
